rhto: Phenylalanine metabolism
Organism: Rhodotorula toruloides
18 reactions and 13 genes.

1. aldehyde dehydrogenase (3-aminopropanal, NAD) (r_0172), EC 1.2.1.3
   3-aminopropanal + H2O + NAD → beta-alanine + 2 H+ + NADH  (cytoplasm)
   Genes: RHTO0S_21e01882g or RHTO_04310 or RHTO_04425 or RHTO_05680 or RHTO_05838
   Note: Included by getModelFromHomology

2. aldehyde dehydrogenase (phenylacetaldehyde, NAD) (r_0185), EC 1.2.1.3
   H2O + NAD + phenylacetaldehyde → 2 H+ + NADH + phenylacetic acid  (cytoplasm)
   Genes: RHTO_04310 or RHTO_04425 or RHTO_05838
   Note: Included by getModelFromHomology

3. acetaldehyde dehydrogenase (r_2116), EC 1.2.1.3
   acetaldehyde + H2O + NAD → acetate + H+ + NADH  (cytoplasm)
   Genes: RHTO0S_21e01882g or RHTO_02062 or RHTO_04310 or RHTO_04425 or RHTO_05680 or RHTO_05838
   Note: Included by getModelFromHomology

4. 2-aminoadipate transaminase (r_0018), EC 2.6.1.39, 2.6.1.57, 2.6.1.7
   2-oxoadipic acid + L-glutamate ⇌ 2-oxoglutarate + L-2-aminoadipate  (cytoplasm)
   Genes: RHTO_07353
   Note: Included by getModelFromHomology

5. aspartate transaminase (r_0216), EC 2.6.1.1
   2-oxoglutarate + L-aspartate ⇌ L-glutamate + oxaloacetate  (cytoplasm)
   Genes: RHTO_00425 or RHTO_01027
   Note: Included by getModelFromHomology

6. histidinol-phosphate transaminase (r_0538), EC 2.6.1.9
   3-(imidazol-4-yl)-2-oxopropyl dihydrogen phosphate + L-glutamate → 2-oxoglutarate + L-histidinol phosphate  (cytoplasm)
   Genes: RHTO_06254
   Note: Included by getModelFromHomology

7. L-erythro-4-hydroxyglutamate:2-oxoglutarate aminotransferase (r_0681), EC 2.6.1.1
   2-oxoglutarate + erythro-4-hydroxy-L-glutamic acid → 4-hydroxy-2-oxoglutarate + L-glutamate  (cytoplasm)
   Genes: RHTO_00425 or RHTO_01027
   Note: Included by getModelFromHomology

8. phenylalanine transaminase (r_0851), EC 2.6.1.39, 2.6.1.57
   2-oxoglutarate + L-phenylalanine ⇌ keto-phenylpyruvate + L-glutamate  (cytoplasm)
   Genes: RHTO_00143 or RHTO_01136 or RHTO_07034
   Note: Identified by MENECO to produce biomass components

9. phenylalanine transaminase (r_2117), EC 2.6.1.57, 2.6.1.7
   L-phenylalanine + pyruvate ⇌ keto-phenylpyruvate + L-alanine  (cytoplasm)
   Genes: RHTO_07034
   Note: Identified by MENECO to produce biomass components

10. tryptophan transaminase (r_2118), EC 2.6.1.57, 2.6.1.7
   keto-phenylpyruvate + L-tryptophan → indole-3-pyruvate + L-phenylalanine  (cytoplasm)
   Genes: RHTO_07034
   Note: Identified by MENECO to produce biomass components

11. tyrosine transaminase (r_2119), EC 2.6.1.57, 2.6.1.7
   3-(4-hydroxyphenyl)pyruvate + L-alanine ⇌ L-tyrosine + pyruvate  (cytoplasm)
   Genes: RHTO_07034
   Note: Identified by MENECO to produce biomass components

12. tyrosine transaminase (r_1063), EC 2.6.1.39, 2.6.1.57
   3-(4-hydroxyphenyl)pyruvate + L-glutamate ⇌ 2-oxoglutarate + L-tyrosine  (cytoplasm)
   Genes: RHTO_00143 or RHTO_01136 or RHTO_07034
   Note: Identified by MENECO to produce biomass components

13. tryptophan transaminase (r_1056), EC 2.6.1.39, 2.6.1.57
   2-oxoglutarate + L-tryptophan → indole-3-pyruvate + L-glutamate  (cytoplasm)
   Genes: RHTO_00143 or RHTO_01136 or RHTO_07034
   Note: Identified by MENECO to produce biomass components

14. aspartate transaminase (r_0217), EC 2.6.1.1
   L-glutamate + oxaloacetate → 2-oxoglutarate + L-aspartate  (mitochondrion)
   Genes: RHTO_01027
   Note: Included by getModelFromHomology

15. L-erythro-4-hydroxyglutamate:2-oxoglutarate aminotransferase (r_0682), EC 2.6.1.1
   2-oxoglutarate + erythro-4-hydroxy-L-glutamic acid → 4-hydroxy-2-oxoglutarate + L-glutamate  (mitochondrion)
   Genes: RHTO_01027
   Note: Included by getModelFromHomology

16. aspartate transaminase (r_0218), EC 2.6.1.1
   2-oxoglutarate + L-aspartate ⇌ L-glutamate + oxaloacetate  (peroxisome)
   Genes: RHTO_00425 or RHTO_01027
   Note: Included by getModelFromHomology

17. tyrosine transaminase (r_1065), EC 2.6.1.1
   3-(4-hydroxyphenyl)pyruvate + L-glutamate → 2-oxoglutarate + L-tyrosine  (peroxisome)
   Genes: RHTO_00425 or RHTO_01027
   Note: Included by getModelFromHomology

18. L-erythro-4-hydroxyglutamate:2-oxoglutarate aminotransferase (r_0683), EC 2.6.1.1
   2-oxoglutarate + erythro-4-hydroxy-L-glutamic acid → 4-hydroxy-2-oxoglutarate + L-glutamate  (peroxisome)
   Genes: RHTO_00425 or RHTO_01027
   Note: Included by getModelFromHomology

Genes: RHTO_07353, RHTO0S_21e01882g, RHTO_04310, RHTO_04425, RHTO_05680, RHTO_05838, RHTO_00425, RHTO_01027, RHTO_06254, RHTO_00143, RHTO_01136, RHTO_07034, RHTO_02062